Tetrahydrofolate interconversion in Pseudomonas putida (strain ATCC 700007 / DSM 6899 / JCM 31910 / BCRC 17059 / LMG 24140 / F1)

Class: One-carbon metabolism

Member: Bifunctional protein FolD, gene folD (Pput_3472), UniProt A5W638, EC 1.5.1.5, 3.5.4.9
  (6R)-5,10-methylene-5,6,7,8-tetrahydrofolate + NADP(+) = (6R)-5,10-methenyltetrahydrofolate + NADPH [RHEA:22812]
  (6R)-5,10-methenyltetrahydrofolate + H2O = (6R)-10-formyltetrahydrofolate + H(+) [RHEA:23700]
  Function: Catalyzes the oxidation of 5,10-methylenetetrahydrofolate to 5,10-methenyltetrahydrofolate and then the hydrolysis of 5,10-methenyltetrahydrofolate to 10-formyltetrahydrofolate.
  Evidence for the pathway: by sequence model
